Reactions recorded in BMDB (Bos taurus)

L-Serine + Selenohomocysteine => Selenocystathionine + Water; enzyme: cystathionine beta-synthase
Homocysteine + L-Serine => Water + L-Cystathionine; enzyme: cystathionine beta-synthase
L-Homoserine + L-Serine => L-Cystathionine + Water; enzyme: cystathionine beta-synthase
Se-Adenosylselenomethionine + R => Se-Adenosylselenohomocysteine + CH3-R; enzyme: trna n(3)-methylcytidine methyltransferase mettl2
Selenomethionine + Adenosine triphosphate + Water => Se-Adenosylselenomethionine + Hydrogen phosphate + Pyrophosphate; enzyme: s-adenosylmethionine synthase isoform type-1
Adenosine triphosphate + L-Methionine + Water => S-Adenosylmethionine + Hydrogen phosphate + Pyrophosphate; enzyme: s-adenosylmethionine synthase isoform type-1
Selenomethionine + Adenosine triphosphate + Water => Se-Adenosylselenomethionine + Hydrogen phosphate + Pyrophosphate; enzyme: methionine adenosyltransferase 2 subunit beta
Adenosine triphosphate + L-Methionine + Water => S-Adenosylmethionine + Hydrogen phosphate + Pyrophosphate; enzyme: methionine adenosyltransferase 2 subunit beta
Adenosine triphosphate + Adenylylselenate => 3-Phosphoadenylylselenate + ADP; enzyme: 3'-phosphoadenosine 5'-phosphosulfate synthase 1
Se-Methylselenocysteine => Gamma-Glutamyl-Se-methylselenocysteine; enzyme: glutathione hydrolase 7
Pyruvic acid + Coenzyme A + NAD => Acetyl-CoA + Carbon dioxide + NADH; enzyme: dihydrolipoyl dehydrogenase
Dihydrolipoate + NAD => Lipoic acid + NADH; enzyme: dihydrolipoyl dehydrogenase
Oxoadipic acid + Coenzyme A => Glutaryl-CoA + Carbon dioxide; enzyme: dihydrolipoyl dehydrogenase
2-Ketobutyric acid + Coenzyme A + NAD => Propionyl-CoA + NADH; enzyme: dihydrolipoyl dehydrogenase
L-Malic acid <=> Fumaric acid + Water; enzyme: fumarate hydratase
Adenosine triphosphate + L-Alanine + tRNA(Ala) => Adenosine monophosphate + Pyrophosphate + L-Alanyl-tRNA(Ala); enzyme: alanyl-trna synthetase 2, mitochondrial
L-Aspartic acid + Water + Oxygen <=> Oxalacetic acid + Ammonia + Hydrogen peroxide; enzyme: interleukin 4 induced 1
L-Phenylalanine + Water + Oxygen => Phenylpyruvic acid + Ammonia + Hydrogen peroxide; enzyme: interleukin 4 induced 1
L-Tyrosine + Water + Oxygen => 4-Hydroxyphenylpyruvic acid + Ammonia + Hydrogen peroxide; enzyme: interleukin 4 induced 1
L-Methionine + Water + Oxygen => 2-Oxo-4-methylthiobutanoic acid + Ammonia + Hydrogen peroxide; enzyme: interleukin 4 induced 1
Carbamoylphosphate + L-Aspartic acid <=> Hydrogen phosphate + Ureidosuccinic acid; enzyme: carbamoyl-phosphate synthetase 2, aspartate transcarbamylase, and dihydroorotase
2 Adenosine triphosphate + L-Glutamine + Hydrogen carbonate + Water => 2 ADP + Hydrogen phosphate + L-Glutamic acid + Carbamoylphosphate; enzyme: carbamoyl-phosphate synthetase 2, aspartate transcarbamylase, and dihydroorotase
L-Glutamine + 2 Adenosine triphosphate + Water + Hydrogen carbonate => Carbamoylphosphate + 2 ADP + Hydrogen phosphate; enzyme: carbamoyl-phosphate synthetase 2, aspartate transcarbamylase, and dihydroorotase
Carbamoylphosphate => Ureidosuccinic acid; enzyme: carbamoyl-phosphate synthetase 2, aspartate transcarbamylase, and dihydroorotase
Ureidosuccinic acid => L-Dihydroorotic acid; enzyme: carbamoyl-phosphate synthetase 2, aspartate transcarbamylase, and dihydroorotase
Glutathione + L-Alanine => 5-L-Glutamyl-L-alanine + Cysteinylglycine; enzyme: glutathione hydrolase 6
Taurine + A (5-L-glutamyl)-peptide => 5-L-Glutamyl-taurine + Peptide; enzyme: glutathione hydrolase 6
Adenosine triphosphate + L-Glutamic acid + L-Cysteine => ADP + Hydrogen phosphate + Gamma-Glutamylcysteine; enzyme: glutamate--cysteine ligase regulatory subunit
L-Glutamic acid + Adenosine triphosphate + L-Cysteine => Gamma-Glutamylcysteine + Adenosine diphosphate ribose + Hydrogen phosphate; enzyme: glutamate--cysteine ligase regulatory subunit
Acetyl-CoA + Glucosamine 6-phosphate => N-Acetyl-D-Glucosamine 6-Phosphate + Coenzyme A; enzyme: glucosamine 6-phosphate n-acetyltransferase
2 Adenosine triphosphate + Ammonia + Carbon dioxide + Water => 2 ADP + Hydrogen phosphate + Carbamoylphosphate; enzyme: carbamoyl-phosphate synthase 1
5-Phosphoribosylamine + Pyrophosphate + L-Glutamic acid <=> L-Glutamine + Phosphoribosyl pyrophosphate + Water; enzyme: amidophosphoribosyltransferase
Oxoglutaric acid + Adenosine triphosphate + tRNA(Glu) => L-Glutamyl-tRNA(Glu) + Adenosine monophosphate + Pyrophosphate; enzyme: glutamyl-trna synthetase 2, mitochondrial
Adenosine triphosphate + L-Glutamic acid + tRNA(Glu) <=> Adenosine monophosphate + Pyrophosphate + L-Glutamyl-tRNA(Glu); enzyme: glutamyl-trna synthetase 2, mitochondrial
Eicosapentaenoic acid => Clupanodonic acid; enzyme: elongation of very long chain fatty acids protein 5
Clupanodonic acid => Tetracosapentaenoic acid (24:5n-3); enzyme: elongation of very long chain fatty acids protein 5
Gamma-Linolenic acid => 8,11,14-Eicosatrienoic acid; enzyme: elongation of very long chain fatty acids protein 5
Arachidonic acid => Docosatetraenoic acid; enzyme: elongation of very long chain fatty acids protein 5
3-Hydroxybutyryl-CoA <=> Crotonoyl-CoA + Water; enzyme: enoyl-coa hydratase, mitochondrial
3-Hydroxyisovaleryl-CoA => 3-Methylcrotonyl-CoA + Water; enzyme: enoyl-coa hydratase, mitochondrial
Methacrylyl-CoA + Water => (S)-3-Hydroxyisobutyryl-CoA; enzyme: enoyl-coa hydratase, mitochondrial
Tiglyl-CoA + Water => 2-Methyl-3-hydroxybutyryl-CoA; enzyme: enoyl-coa hydratase, mitochondrial
3-Hydroxypropionyl-CoA <=> Acrylyl-CoA + Water; enzyme: enoyl-coa hydratase, mitochondrial
Glucosamine 6-phosphate + Water => Fructose 6-phosphate + Ammonia; enzyme: glucosamine-6-phosphate isomerase 1
N-Acetyl-D-Glucosamine 6-Phosphate <=> N-Acetyl-glucosamine 1-phosphate; enzyme: phosphoacetylglucosamine mutase
N-Acetyl-glucosamine 1-phosphate + Uridine triphosphate => Uridine diphosphate-N-acetylglucosamine + Pyrophosphate; enzyme: udp-n-acetylglucosamine pyrophosphorylase 1
Uridine diphosphate-N-acetylglucosamine + Water => N-Acetyl-D-mannosamine + Uridine 5'-diphosphate; enzyme: glucosamine (udp-n-acetyl)-2-epimerase/n-acetylmannosamine kinase
N-Acetyl-D-mannosamine + Adenosine triphosphate => N-Acetyl-D-mannosamine 6-phosphate + ADP; enzyme: glucosamine (udp-n-acetyl)-2-epimerase/n-acetylmannosamine kinase
N-Acetyl-D-mannosamine + Phosphoenolpyruvic acid + Water => N-Acetylneuraminic acid + Hydrogen phosphate; enzyme: n-acetylneuraminate synthase
1-Pyrroline-5-carboxylic acid <=> L-Proline; enzyme: proline dehydrogenase 1, mitochondrial
Hydroxyproline <=> Pyrroline hydroxycarboxylic acid; enzyme: proline dehydrogenase 1, mitochondrial
Ureidopropionic acid + Water <=> Beta-Alanine + Carbon dioxide + Ammonia; enzyme: deaminated glutathione amidase
Ureidopropionic acid + Water => Beta-Alanine + Ammonia + Carbon dioxide; enzyme: deaminated glutathione amidase
Ureidoisobutyric acid + Water => Ureidoisobutyric acid + Ammonia + Carbon dioxide; enzyme: deaminated glutathione amidase
Ureidoisobutyric acid + Water => 3-Aminoisobutanoic acid + Carbon dioxide + Ammonia; enzyme: deaminated glutathione amidase
Dihydrouracil + Water <=> Ureidopropionic acid; enzyme: dihydropyrimidinase-related protein 2
Dihydrothymine + Water => Ureidoisobutyric acid; enzyme: dihydropyrimidinase-related protein 2
Dihydrouracil + NADP <=> Uracil + NADPH; enzyme: dihydropyrimidine dehydrogenase [nadp(+)]
Uracil + NADP => Dihydrouracil + NADPH; enzyme: dihydropyrimidine dehydrogenase [nadp(+)]
Thymine + NADP => Dihydrothymine + NADPH; enzyme: dihydropyrimidine dehydrogenase [nadp(+)]